Molybdopterin biosynthesis in Petrotoga mobilis (strain DSM 10674 / SJ95)

Class: Cofactor biosynthesis

Member: GTP 3',8-cyclase, gene moaA (Pmob_0373), UniProt A9BF51, EC 4.1.99.22
  GTP + AH2 + S-adenosyl-L-methionine = (8S)-3',8-cyclo-7,8-dihydroguanosine 5'-triphosphate + 5'-deoxyadenosine + L-methionine + A + H(+) [RHEA:49576]
  Cofactors: [4Fe-4S] cluster
  Function: Catalyzes the cyclization of GTP to (8S)-3',8-cyclo-7,8-dihydroguanosine 5'-triphosphate.
  Evidence for the pathway: by sequence model
